12-methyloctadecanoyl-CoA + 3 malonyl-CoA + 3 H(+) = 4-hydroxy-6-(13-methyl-2-oxononadecyl)pyran-2-one + 3 CO2 + 4 CoA
Rhea reaction RHEA:45940

Left side:
- 12-methyloctadecanoyl-CoA [12-methyloctadecanoyl-CoA(4−)]: CHEBI:84181; formula C40H68N7O17P3S, charge -4; SMILES CCCCCCC(C)CCCCCCCCCCC(=O)SCCNC(=O)CCNC(=O)[C@H](O)C(C)(C)COP(=O)([O-])OP(=O)([O-])OC[C@H]1O[C@@H](n2cnc3c(N)ncnc32)[C@H](O)[C@@H]1OP(=O)([O-])[O-]
- 3 x malonyl-CoA [malonyl-CoA(5−)]: CHEBI:57384; formula C24H33N7O19P3S, charge -5; SMILES CC(C)(COP(=O)([O-])OP(=O)([O-])OC[C@H]1O[C@@H](n2cnc3c(N)ncnc32)[C@H](O)[C@@H]1OP(=O)([O-])[O-])[C@@H](O)C(=O)NCCC(=O)NCCSC(=O)CC(=O)[O-]
- 3 x H(+) [hydron]: CHEBI:15378; formula H, charge 1; SMILES [H+]
Right side:
- 4-hydroxy-6-(13-methyl-2-oxononadecyl)pyran-2-one: CHEBI:85498; formula C25H42O4, charge 0; SMILES CCCCCCC(C)CCCCCCCCCCC(=O)Cc1cc(O)cc(=O)o1
- 3 x CO2 [carbon dioxide]: CHEBI:16526; formula CO2, charge 0; SMILES O=C=O
- 4 x CoA [coenzyme A(4−)]: CHEBI:57287; formula C21H32N7O16P3S, charge -4; SMILES CC(C)(COP(=O)([O-])OP(=O)([O-])OC[C@H]1O[C@@H](n2cnc3c(N)ncnc32)[C@H](O)[C@@H]1OP(=O)([O-])[O-])[C@@H](O)C(=O)NCCC(=O)NCCS
Reaction SMILES (left to right): CCCCCCC(C)CCCCCCCCCCC(=O)SCCNC(=O)CCNC(=O)[C@H](O)C(C)(C)COP(=O)([O-])OP(=O)([O-])OC[C@H]1O[C@@H](N2C=NC3=C2N=CN=C3N)[C@H](O)[C@@H]1OP(=O)([O-])[O-].CC(C)(COP(=O)([O-])OP(=O)([O-])OC[C@H]1O[C@@H](N2C=NC3=C2N=CN=C3N)[C@H](O)[C@@H]1OP(=O)([O-])[O-])[C@@H](O)C(=O)NCCC(=O)NCCSC(=O)CC(=O)[O-].CC(C)(COP(=O)([O-])OP(=O)([O-])OC[C@H]1O[C@@H](N2C=NC3=C2N=CN=C3N)[C@H](O)[C@@H]1OP(=O)([O-])[O-])[C@@H](O)C(=O)NCCC(=O)NCCSC(=O)CC(=O)[O-].CC(C)(COP(=O)([O-])OP(=O)([O-])OC[C@H]1O[C@@H](N2C=NC3=C2N=CN=C3N)[C@H](O)[C@@H]1OP(=O)([O-])[O-])[C@@H](O)C(=O)NCCC(=O)NCCSC(=O)CC(=O)[O-].[H+].[H+].[H+]>>CCCCCCC(C)CCCCCCCCCCC(=O)CC1=CC(O)=CC(=O)O1.O=C=O.O=C=O.O=C=O.CC(C)(COP(=O)([O-])OP(=O)([O-])OC[C@H]1O[C@@H](N2C=NC3=C2N=CN=C3N)[C@H](O)[C@@H]1OP(=O)([O-])[O-])[C@@H](O)C(=O)NCCC(=O)NCCS.CC(C)(COP(=O)([O-])OP(=O)([O-])OC[C@H]1O[C@@H](N2C=NC3=C2N=CN=C3N)[C@H](O)[C@@H]1OP(=O)([O-])[O-])[C@@H](O)C(=O)NCCC(=O)NCCS.CC(C)(COP(=O)([O-])OP(=O)([O-])OC[C@H]1O[C@@H](N2C=NC3=C2N=CN=C3N)[C@H](O)[C@@H]1OP(=O)([O-])[O-])[C@@H](O)C(=O)NCCC(=O)NCCS.CC(C)(COP(=O)([O-])OP(=O)([O-])OC[C@H]1O[C@@H](N2C=NC3=C2N=CN=C3N)[C@H](O)[C@@H]1OP(=O)([O-])[O-])[C@@H](O)C(=O)NCCC(=O)NCCS
Status: approved, chemically balanced.

Enzymes curated in Swiss-Prot (1 proteins, 1 organisms):
- Mycobacterium tuberculosis (strain ATCC 25618 / H37Rv): pks18, Alpha-pyrone synthesis polyketide synthase-like Pks18 (P9WPF1; physiological direction left-to-right; experimental; PMID:15984864)

Literature: PMID:15984864
